# TERF2 (telomeric repeat binding factor 2)

Organism: Homo sapiens
Source: PhosphoSitePlus regulatory sites

Modified sites with a known effect (11):
- R55 methylation: GSSDGSGrAAGRRAS | process: cell cycle regulation; cell growth, altered | PMID 19596784
- R59 methylation: GSGRAAGrRASRSSG | process: cell cycle regulation; cell growth, altered | PMID 19596784
- R60 methylation: SGRAAGRrASRSSGR | process: cell cycle regulation; cell growth, altered | PMID 19596784
- R63 methylation: AAGRRASrSSGRARR | process: cell cycle regulation; cell growth, altered | PMID 19596784
- R67 methylation: RASRSSGrARRGRHE | process: cell cycle regulation; cell growth, altered | PMID 19596784
- R69 methylation: SRSSGRArRGRHEPG | process: cell cycle regulation; cell growth, altered | PMID 19596784
- R70 methylation: RSSGRARrGRHEPGL | process: cell cycle regulation; cell growth, altered | PMID 19596784
- R72 methylation: SGRARRGrHEPGLGG | process: cell cycle regulation; cell growth, altered | PMID 19596784
- T230 phosphorylation: HMSKDPTtQKLRNDL | domain TRF | function: intracellular localization | note: TRF2 T188 localizes to telomeres iin crisis and associates with Double stranded breaks in photo-induced cells. | PMID 16223874
- K335 acetylation: MTLKAAFkTLSGAQD | domain TERF2_RBM | function: protein stabilization; molecular association, regulation | process: cell cycle regulation; cell growth, altered | other binding: DNA (induced) | note: regulates cell proliferation and cell cycle; binding to telomere;  loss of K335 acetylation induces DNA damage foci at telomeres | PMID 23307557
- S365 phosphorylation: PTQALPAsPALKNKR | function: molecular association, regulation; protein stabilization | process: cell cycle regulation; cell growth, induced | protein binding: RTEL1 (disrupted) | PMID 27366950; 31723267

Protein type: DNA repair, damage; DNA-binding
UniProt: Q15554
